Ligand: compound 52 [PMID: 36749735]
Type: synthetic organic

Targets:
- epidermal growth factor receptor [EGFR] (inhibitor, inhibition; pIC50 7.8; human; PMID 36749735)
- epidermal growth factor receptor [EGFR] (inhibitor, inhibition; pIC50 7.6; human; PMID 36749735)